RPS6: innate immunity interactions
Curated in InnateDB. Organism: Homo sapiens.

- Complex of 5 interactors (physical association). anti bait coimmunoprecipitation, epithelial cell, cervical cancer cell line, PMID 19417104
- Complex of 5 interactors (physical association). anti bait coimmunoprecipitation, epithelial cell, embryonic kidney cell line, PMID 27240544
- EIF3B interacts with RPS6 (physical association). cosedimentation through density gradient, kidney cell line, PMID 16286006; coimmunoprecipitation, kidney cell line, PMID 16286006; affinity chromatography technology, PMID 16286006
- RPS6 interacts with STAU1 (physical association). tandem affinity purification, epithelial cell, embryonic kidney cell line, PMID 16049941; affinity chromatography technology, PMID 15303970; tandem affinity purification, epithelial cell, embryonic kidney cell line, PMID 15121898; affinity chromatography technology, PMID 24906885; affinity chromatography technology, PMID 23125841
- Ubiquitination reaction involving RPS6 and UBB (ubiquitination reaction). ubiquitinase assay, T cell, T-lymphocyte cell line, PMID 24816145